Protoheme biosynthesis in Escherichia coli O81 (strain ED1a)

Class: Porphyrin-containing compound metabolism

Sub-pathway: protoheme from protoporphyrin-IX
Step 1 of 1: Ferrochelatase, gene hemH (ECED1_0498), UniProt B7MQJ0, EC 4.98.1.1
  heme b + 2 H(+) = protoporphyrin IX + Fe(2+) [RHEA:22584]
  Location: Cytoplasm
  Function: Catalyzes the ferrous insertion into protoporphyrin IX.
  Evidence for the pathway: by sequence model
